FAICAR (cpd02884) in ModelSEED biochemistry

formula C10H13N4O9P, charge -2, mass 365.0; SMILES NC(=O)c1ncn([C@@H]2O[C@H](COP(=O)([O-])[O-])[C@@H](O)[C@H]2O)c1NC=O; InChIKey ABCOOORLYAOBOZ-KQYNXXCUSA-L

Synonyms: 1-(4-carbamoyl-5-formamido-1H-imidazol-1-yl)-1-deoxy-D-ribofuranose 5-phosphate; 1-(5'-Phosphoribosyl)-5-formamido-4-imidazolecarboxamide; 5'-Phosphoribosyl-5-formamido-4-imidazolecarboxamide; 5'-p-ribosyl-5-formamido-4-imidazole carboxamide; 5'-p-ribosyl-5-formamido-4-imidazolecarboxamide; 5'-phosphoribosyl-5-formamido-4-imidazole carboxamide; 5'-phosphoribosyl-formamido-carboxamide; 5-Formamido-1-(5-phospho-D-ribosyl)imidazole-4-carboxamide

KEGG C04734; MetaCyc PHOSPHORIBOSYL-FORMAMIDO-CARBOXAMIDE; ChEBI 58467; BiGG fprica

Formed in:
- H2O + IMP => FAICAR (rxn00832, EC 2.1.2.3, 3.5.4.10)
- 10-Formyltetrahydrofolate + AICAR <=> Tetrahydrofolate + FAICAR (rxn03137, EC 2.1.2.3)
- ATP + Formate + AICAR <=> ADP + Phosphate + FAICAR (rxn04784, EC 6.3.4.-, 6.3.4.23)
- AICAR + FORMYL-THF-GLU-N <=> FAICAR + THF-GLU-N (rxn44635, EC 2.1.2.3)
- 10-Formyldihydrofolate + AICAR <=> Dihydrofolate + FAICAR (rxn54619)